MNXR202337: reaction in the MetaNetX namespace

Reaction: (9E,11E)-octadecadienoate + H2O = 10-hydroxy-(11E)-octadecenoate
Mass and charge balanced.

The same reaction in each source database:
- Rhea 75763: (9E,11E)-octadecadienoate + H2O = 10-hydroxy-(11E)-octadecenoate
